Ethanolamine degradation in Escherichia fergusonii (strain ATCC 35469 / DSM 13698 / CCUG 18766 / IAM 14443 / JCM 21226 / LMG 7866 / NBRC 102419 / NCTC 12128 / CDC 0568-73)

Class: Amine and polyamine degradation

Member: Ethanolamine ammonia-lyase small subunit, gene eutC (EFER_0730), UniProt B7LKJ3, EC 4.3.1.7
  ethanolamine = acetaldehyde + NH4(+) [RHEA:15313]
  Cofactors: adenosylcob(III)alamin
  Location: Bacterial microcompartment
  Function: Catalyzes the deamination of various vicinal amino-alcohols to oxo compounds. Allows this organism to utilize ethanolamine as the sole source of nitrogen and carbon in the presence of external vitamin B12.
  Evidence for the pathway: by sequence model
